ModelSEED biochemistry: EC 1.A.35

4 reactions.

Mg [inside] <=> Mg [outside]
  TRANS-RXN-141.ce, rxn05616; EC 1.A.35.-.-; MetaCyc TRANS-RXN-141; BiGG MG2tex, MG2tpp, MGt5, MGt5i; Rhea 29827, 29828, 29829, 29830; also called TRANS-RXN-141.cd; TRANS-RXN-141.cp; magnesium (+2) transport in via diffusion; magnesium (Mg+2) transport via diffusion
Mg [inside] <=> Mg [outside]
  magnesium (Mg+2) transport via diffusion (extracellular to periplasm), rxn08922; EC 1.A.35.-.-; MetaCyc TRANS-RXN-141; BiGG MG2tex, MG2tpp, MGt5, MGt5i; Rhea 29827, 29828, 29829, 29830; also called TRANS-RXN-141.cd; TRANS-RXN-141.ce; TRANS-RXN-141.cp; magnesium (+2) transport in via diffusion; obsolete duplicate of rxn05616, rxn08923, rxn32889
Mg [outside] <=> Mg [inside]
  TRANS-RXN-141.cp, rxn08923; EC 1.A.35.-.-; MetaCyc TRANS-RXN-141; BiGG MG2tex, MG2tpp, MGt5, MGt5i; Rhea 29827, 29828, 29829, 29830; also called TRANS-RXN-141.cd; TRANS-RXN-141.ce; magnesium (+2) transport in via diffusion; magnesium (Mg+2) transport via diffusion; obsolete duplicate of rxn05616, rxn08922, rxn32889
Mg [inside] <=> Mg [outside]
  TRANS-RXN-141.cd, rxn32889; EC 1.A.35.-.-; MetaCyc TRANS-RXN-141; BiGG MG2tex, MG2tpp, MGt5, MGt5i; Rhea 29827, 29828, 29829, 29830; also called TRANS-RXN-141.ce; TRANS-RXN-141.cp; magnesium (+2) transport in via diffusion; magnesium (Mg+2) transport via diffusion; obsolete duplicate of rxn05616, rxn08922, rxn08923